Curated chemical-gene interactions, Comparative Toxicogenomics Database
Organism: Oryctolagus cuniculus

Interactions in context:
- the compound inhibits the reaction [ABCG2 protein results in increased secretion of bisbenzimide ethoxide trihydrochloride] (PMID 27288731)

Compound: tolclofos-methyl (MeSH C426783)
